Type: synthetic organic

Targets:
LCK proto-oncogene, Src family tyrosine kinase [LCK] (inhibitor, inhibition; pKd 5.3; human; PMID 30380865)
mechanistic target of rapamycin kinase [MTOR] (inhibitor, inhibition; pKd 8.0; human; PMID 30380865)
phosphatidylinositol-4,5-bisphosphate 3-kinase catalytic subunit alpha [PIK3CA] (inhibitor, inhibition; pKd 9.1; human; PMID 30380865)
phosphatidylinositol-4,5-bisphosphate 3-kinase catalytic subunit beta [PIK3CB] (inhibitor, inhibition; pKd 8.2; human; PMID 30380865)
phosphatidylinositol-4,5-bisphosphate 3-kinase catalytic subunit delta [PIK3CD] (inhibitor, inhibition; pKd 8.3; human; PMID 30380865)
phosphatidylinositol-4,5-bisphosphate 3-kinase catalytic subunit gamma [PIK3CG] (inhibitor, inhibition; pKd 8.5; human; PMID 30380865)

Ligand: neolymphostin A